LY6D (Homo sapiens): relations recorded in Comparative Toxicogenomics Database

LY6D is affected by 17beta-estradiol [PMID 31614463]; Arsenic [PMID 25304211]; Resveratrol [PMID 23557933]; aflatoxin B1 [PMID 19770486, 21641981]; all-trans-retinoic acid [PMID 23830798]; benzo[a]pyrene [PMID 22316170, 27901495, 32234424]; birabresib [PMID 35486664]; bis(2-ethylhexyl) phthalate [PMID 28412506]; cannabidiol [PMID 33244087]; diazinon [PMID 22964155]; enilconazole [PMID 32201337]; lead(0) [PMID 31636367]; nickel atom [PMID 25583101]; paracetamol [PMID 22230336, 29246445]; propanal [PMID 26079696]; sodium arsenite [PMID 17350061, 34032870]; urethane [PMID 28818685]; valproic acid [PMID 29154799].